an alditol (cpd43491) in ModelSEED biochemistry

Consumed in:
- NAD + an alditol <=> NADH + H+ + an aldose (rxn48784)
- NADP + an alditol <=> NADPH + H+ + an aldose (rxn48785)
- O2 + an alditol <=> H2O2 + an aldose (rxn49716)